Organism: Escherichia coli K-12 MG1655
EC: 2.7.1.201
Location: Cell inner membrane; Multi-pass membrane protein
General function: Involved in protein-N(PI)-phosphohistidine-sugar phosphotransferase activity
Specific function: The phosphoenolpyruvate-dependent sugar phosphotransferase system (sugar PTS), a major carbohydrate active -transport system, catalyzes the phosphorylation of incoming sugar substrates concomitantly with their translocation across the cell membrane. This system is involved in trehalose transport

Pathways
Amino sugar and nucleotide sugar metabolism (ec00520); Ascorbate and aldarate metabolism (ec00053); Fructose and mannose metabolism (ec00051); Galactose metabolism (ec00052); Glycolysis / Gluconeogenesis (ec00010); Metabolic pathways (eco01100); Microbial metabolism in diverse environments (ec01120); Pentose phosphate pathway (ec00030); Starch and sucrose metabolism (ec00500)

Reactions
Protein EIIB N(pi)-phospho-L-histidine/cysteine + Sucrose => protein EIIB + sugar phosphate (PMID 22102590)
Protein N(pi)-phospho-L-histidine + Sugar <=> Protein histidine + Sugar phosphate (R03076)
Trehalose + Protein N(pi)-phospho-L-histidine <=> Trehalose 6-phosphate + Protein histidine
α,α-trehalose + HPr - phosphorylated => Trehalose 6-phosphate + HPr
α,α-trehalose + HPr - phosphorylated => alpha,alpha-Trehalose 6-phosphate + HPr

Metabolites
alpha,alpha-Trehalose 6-phosphate; Phosphoenolpyruvic acid; Pyruvic acid; Sucrose; Trehalose; Trehalose 6-phosphate; α,α-trehalose

Gene Ontology
Component: cell part; integral to membrane; intrinsic to membrane; membrane; membrane part
Function: alpha-glucoside transmembrane transporter activity; carbohydrate transmembrane transporter activity; cation transmembrane transporter activity; cation:sugar symporter activity; glucoside transmembrane transporter activity; ion transmembrane transporter activity; protein-N(PI)-phosphohistidine-sugar phosphotransferase activity; solute:cation symporter activity; substrate-specific transmembrane transporter activity; sugar transmembrane transporter activity; sugar:hydrogen symporter activity; transmembrane transporter activity; transporter activity; trehalose transmembrane transporter activity
Process: alpha-glucoside transport; carbohydrate transport; establishment of localization; glucoside transport; phosphoenolpyruvate-dependent sugar phosphotransferase system; transport; trehalose transport

References
PMID 9278503, PMID 7610040, PMID 15919996, PMID 16738553, PMID 7608078

Protein: PTS system trehalose-specific EIIBC component (treB, b4240, UniProt P36672); also called EIIBC-Tre, EII-Tre, Trehalose-specific phosphotransferase enzyme IIB component, PTS system trehalose-specific EIIB component, Trehalose permease IIC component, PTS system trehalose-specific EIIC component